Reaction catalysed:
- ADP-sugar + H2O = AMP + alpha-D-aldose 1-phosphate
Cofactors recorded on its proteins: Mg(2+) (1), Mn(2+) (1)

Swiss-Prot proteins (1 in 1 organisms):
- Arabidopsis thaliana (Mouse-ear cress): NUDT14 (Q9SZ63)

This is EC 3.6.1.21, ADP-sugar diphosphatase.
Other names: ADP-sugar pyrophosphatase
Class: Hydrolases (EC 3.-.-.-) > Acting on acid anhydrides (EC 3.6.-.-) > In phosphorus-containing anhydrides (EC 3.6.1.-)
Comments:
- Has a distinct specificity from EC 3.6.1.45.
